Reaction: gibberellin A29 + CO2 + succinate = Gibberellin A20 + 2-oxoglutarate + O2
Mass and charge balanced.

The same reaction in each source database:
- KEGG: Gibberellin A20 + 2-Oxoglutarate + Oxygen <=> Gibberellin A29 + Succinate + CO2

Names: (gibberellin-1),2-oxoglutarate:oxygen oxidoreductase (2beta-hydroxylating); gibberellin 2beta-dioxygenase
EC numbers: 1.14.11.13 (gibberellin 2beta-dioxygenase)
Source identifiers: KEGG R03809
MetaNetX MNXR148373
